Ortholog: methyl-galactoside transport system ATP-binding protein
KEGG ortholog K10542
Symbol: mglA
EC: 7.5.2.11

## Pathways
ABC transporters (map02010)

## Functional classification
KEGG Orthology (KO) > Brite Hierarchies > Protein families: signaling and cellular processes > Transporters
Enzymes > 7. Translocases > 7.5  Catalysing the translocation of carbohydrates and their derivatives > 7.5.2  Linked to the hydrolysis of a nucleoside triphosphate > 7.5.2.11  ABC-type D-galactose transporter
Transporters > ABC transporters, prokaryotic type > Saccharide, polyol, and lipid transporters > Methyl-galactoside transporter

## Genes in model organisms
Escherichia coli K-12 MG1655: mglA

## Cross-references
COG: COG1129
GO: 0102014
TC: 3.A.1.2.3

## References
Hogg RW et al. Nucleotide sequence and analysis of the mgl operon of Escherichia coli K12. Mol Gen Genet 229:453-9 (1991) PMID:1719366
Wilson DB. Properties of the entry and exit reactions of the beta-methyl galactoside transport system in Escherichia coli. J Bacteriol 126:1156-65 (1976) PMID:780342
Harayama S et al. Characterization of the mgl operon of Escherichia coli by transposon mutagenesis and molecular cloning. J Bacteriol 153:408-15 (1983) PMID:6294056
